A compound

Reactions
- Ketone <=> this compound (R09469)

Pathways
- Cutin, suberine and wax biosynthesis (map00073)
- Biosynthesis of secondary metabolites (map01110)

This compound is Diketone.
KEGG compound C19630

Comment
- Generic compound in reaction hierarchy

Cross-references
- PubChem: 135626114
